MNXR204455: reaction in the MetaNetX namespace

Reaction: Core 3 (MNXM1563935) [side 1] = Core 3 (MNXM1563935) [side 2]
Mass and charge balanced. Transport between compartments.
Compounds:
- Core 3 (MNXM1563935; vmhM:core3), C16H27N2O10*, charge 0, SMILES [*]C1O[C@H](CO)[C@H](O)[C@H](O[C@@H]2O[C@H](CO)[C@@H](O)[C@H](O)[C@H]2NC(C)=O)[C@H]1NC(C)=O

The same reaction in each source database:
- VMH CORE3tex: Core 3 [extracellular] => Core 3 [periplasm]
